molybdenum cofactor biosynthesis

Organism: Arabidopsis thaliana
Source: AraCyc PMN 17

Reactions in order:
1. ATP [in] + molybdate [out] + H2O [in] => ADP [in] + phosphate [in] + molybdate [in] + H+ [in] (EC 7.3.2.5; ABC-19-RXN)
   no enzyme is linked to this step in the database
2. H+ + molybdopterin + ATP => adenylyl-molybdopterin + pyrophosphate (EC 2.7.7.75; RXN-8344)
   enzyme: molybdopterin adenylyltransferase, encoded by cnx1 (AT5G20990); inhibited by pyrophosphate; evidence: PMID 8528286, 16669776, 11148290, 16367968, 9990024, 1587808. Note: The insertion of molybdenum (Mo) into molybdopterin (MPT) generating the dioxyo form of molybdenum cofactor (moco) is catalyzed in plants by the two-domain protein Cnx1 [PMID 8528286]. The C-terminus of the enzyme (Cnx1G) first binds molybdopterin and forms the adenylated intermediate (MPT-AMP). Molybdopterin-AMP serves as matrix for the insertion of Mo catalyzed by the N-terminus of the enzyme (Cnx1E) [PMID 16669776]. This multifunctional enzyme in plants [PMID 11148290] [PMID 16367968] is homologues to the mammalian gephyrin [PMID 9990024] and two monofunctional proteins in E. coli (MoeA, MogA) [PMID 1587808] catalyzing the same step(s) in moco biosynthesis in those organisms.
3. adenylyl-molybdopterin + molybdate => MoO2(OH)-molybdopterin cofactor + AMP + H+ (EC 2.10.1.1; RXN-21563)
   enzyme: molybdopterin molybdotransferase, encoded by cnx1 (AT5G20990); evidence: PMID 8528286, 16669776, 11148290, 16367968, 9990024, 1587808. Note: The insertion of molybdenum (Mo) into molybdopterin (MPT) generating the dioxyo form of molybdenum cofactor (moco) is catalyzed in plants by the two-domain protein Cnx1 [PMID 8528286]. The C-terminus of the enzyme (Cnx1G) first binds molybdopterin and forms the adenylated intermediate (MPT-AMP). Molybdopterin-AMP serves as matrix for the insertion of Mo catalyzed by the N-terminus of the enzyme (Cnx1E) [PMID 16669776]. This multifunctional enzyme in plants [PMID 11148290] [PMID 16367968] is homologues to the mammalian gephyrin [PMID 9990024] and two monofunctional proteins in E. coli (MoeA, MogA) [PMID 1587808] catalyzing the same step(s) in moco biosynthesis in those organisms.
   follows step 1

Genes (1): B73

Identifier: PWY-8171
Pathway class: Molybdenum Cofactor Biosynthesis
Linked pathways: MoO2(OH)-molybdopterin cofactor -> molybdenum cofactor sulfulylation (eukaryotes); molybdopterin -> molybdopterin biosynthesis; MoO2(OH)-molybdopterin cofactor -> molybdenum cofactor sulfulylation (eukaryotes)
References: PMID 1587808, 17198377, 15306815, 16636046

Summary:
General Background The transition element molybdenum (Mo) has been long known as an essential micronutrient across the kingdoms of plants, animals, fungi and bacteria. However, molybdate itself is catalytically inactive and, with the exception of bacterial nitrogenase, needs to be activated through complexation by a special cofactor. There are several molybdenum cofactors, including guanylyl molybdenum cofactor (MGD), cytidylyl molybdenum cofactor (dioxo), and others [PMID 1587808]. The chemical nature and biosynthesis of molybdenum cofactors have been investigated in detail in bacteria [PMID 7836363, 8514783, 8514782, 1587808, 14761975] and plants [PMID 16669776, 16784786, 12147719, 16234918, 9421926]. All of the different cofactors are synthesized from molybdopterin (MPT). The variability of the molybdenum cofactors found in bacteria is achieved by the attachment of GMP, AMP, IMP, or CMP to the phosphate group of MPT, and by attachment of different ligands (different number of oxo and sulfo groups, or amino acids from the enzyme) to the metal. The MPT structure is conserved in all organisms and it has been demonstrated that its biosynthesis is preserved in bacteria and eukaryotes alike. It is produced from GTP via cyclic pyranopterin phosphate (precursor Z) in three steps catalyzed by EC 4.1.99.22, EC 4.6.1.17, and EC 2.8.1.12 [PMID 7890743, 23627491]. About This Pathway All the molybdenum cofactors are derived from molybdopterin, whose biosynthesis is described in the pathway molybdopterin biosynthesis. The insertion of Mo into molybdopterin, forming the biologically active prosthetic group, is catalyzed in eukaryotes by a multifunctional two-domain protein. The protein first activates molybdopterin to adenylyl-molybdopterin [PMID 15504727, 9341109, 11554796, 12590921, 10823911] and then inserts molybdate into the cofactor in a step that involves AMP cleavage [PMID 16636046, 15504727]. In a somewhat analogous manner, in Escherichia coli the MoeA protein mediates ligation of Mo to molybdopterin while the MogA protein enhances this process in an ATP-dependent manner [PMID 17198377]. The insertion of Mo coincides with the release of copper bound to the molybdopterin dithiolate sulfur [PMID 15306815] which seems to play a more stabilizing role of adenylyl-molybdopterin than being actively involved in Mo insertion [PMID 16636046]. One difference between the prokaryotic and eukaryotic pathways is that some of the eukaryotic enzymes are fusion proteins with two functional domains, each catalyzing a different step in the pathway, while the bacterial proteins are single domain enzymes and catalyze only a single step.
